GPI2 (SGD:S000005997)
GO-CAM causal activity model. Organism: Saccharomyces cerevisiae S288C.

Annotated activities:
- GPI2 acts in GPI anchor biosynthetic process [mutant phenotype: PMID 7768896]
- GPI2 has phosphatidylinositol N-acetylglucosaminyltransferase activity [curator inference: GO_REF:0000036]
Other statements:
- GPI2 (located in endoplasmic reticulum) [high throughput direct assay: PMID 26928762]
- GPI2 (part of glycosylphosphatidylinositol-N-acetylglucosaminyltransferase (GPI-GnT) complex) [physical interaction: PMID 15163411]